hsa-miR-6879-3p
Mus musculus, miRTarBase

Content: experimentally tested microRNA to target interactions; genes are those of the organism named

Weak evidence from HITS-CLIP聽, PMID 24038734 (2):
- Serpine1 (serine (or cysteine) peptidase inhibitor, clade E, member 1)
- Fbxo6 (F-box protein 6)
